Pathway: 2-deoxy-D-ribose 1-phosphate degradation
Organism: Anaeromyxobacter dehalogenans (strain ATCC BAA-258 / DSM 21875 / 2CP-1)

Class: Carbohydrate degradation

Sub-pathway: D-glyceraldehyde 3-phosphate and acetaldehyde from 2-deoxy-alpha-D-ribose 1-phosphate
Step 1 of 2: Phosphopentomutase, gene deoB (A2cp1_0956), UniProt B8JEI1, EC 5.4.2.7
  2-deoxy-alpha-D-ribose 1-phosphate = 2-deoxy-D-ribose 5-phosphate [RHEA:27658]
  alpha-D-ribose 1-phosphate = D-ribose 5-phosphate [RHEA:18793]
  Cofactors: Mn(2+)
  Location: Cytoplasm
  Evidence for the pathway: by sequence model
